Reaction: GDP + D-mannosyl di-trans,octa-cis-undecaprenyl phosphate = GDP-alpha-D-mannose + all-trans-undecaprenyl phosphate
Mass and charge balanced.

The same reaction in each source database:
- ModelSEED: H+ + GDP-mannose + Undecaprenylphosphate = GDP + D-Mannosyl-1-phosphoundecaprenol

Names: GDP-mannose:undecaprenyl-phosphate D-mannosyltransferase; GDP mannose-undecaprenyl phosphate mannosyltransferase; GDP-D-mannose:lipid phosphate transmannosylase; R07257; guanosine diphosphomannose-undecaprenyl phosphate mannosyltransferase; undecaprenyl-phosphate mannosyltransferase
EC numbers: 2.4.1.54 (undecaprenyl-phosphate mannosyltransferase)
Source identifiers: ModelSEED rxn05021
MetaNetX MNXR134790
